Organisms with evidence: Escherichia coli str. K-12 substr. MG1655, Bacteroides fragilis NCTC 9343, Stenotrophomonas maltophilia, Mediterraneibacter gnavus ATCC 29149
Source: MetaCyc
The source copy stores no step order; order and directions below are inferred from shared metabolites.

Reactions in order:
1. cholate + NAD+ => H+ + NADH + 3α,12α-dihydroxy-7-oxo-5β-cholan-24-oate (EC 1.1.1.159)
   enzyme: 7-α-hydroxysteroid dehydrogenase [Escherichia coli], encoded by hdhA (b1619); inhibited by diethylpyrocarbonate, iron dichloride, N-bromosuccinimide, iron(III) chloride, Hg2+, nickel sulfate, Zn2+, Cu2+, cobalt chloride; located in cytosol
   enzyme: cholate 7α-hydroxy dehydrogenase [Bacteroides fragilis], encoded by hdhA (Q9S3U5); inhibited by Hg2+, p-hydroxymercuribenzoate
   enzyme: cholate 7α-dehydrogenase [Stenotrophomonas maltophilia], encoded by ARC78_08055 (A0A0R0ADD3)
2. 3α,12α-dihydroxy-7-oxo-5β-cholan-24-oate + NADPH + H+ <=> 7-epicholate + NADP+ (EC 1.1.1.201)
   enzyme: 3α,12α-dihydroxy-7-oxo-5β-cholanate reductase, gene not recorded (protein 7β-hydroxysteroid dehydrogenase)
3. chenodeoxycholate + NAD+ => 7-oxolithocholate + NADH + H+ (EC 1.1.1.159)
   enzyme: chenodeoxycholate 7α-dehydrogenase [Stenotrophomonas maltophilia], encoded by ARC78_08055 (A0A0R0ADD3)
4. 7-oxolithocholate + NADPH + H+ <=> ursodeoxycholate + NADP+ (EC 1.1.1.201)
   enzyme: 7-oxolithocholate reductase [Mediterraneibacter gnavus ATCC 29149], encoded by RUMGNA_02585

Genes (3): hdhA, ARC78_08055, RUMGNA_02585

This is the pathway bile acids 7-O epimerization

Identifier: PWY-8254
Pathway class: Bile Acid Degradation
Part of: bile acids epimerization
Expected taxonomic range: Bacteria
